Ortholog: nuclear transcription factor Y, alpha
KEGG ortholog K08064
Symbol: NFYA, HAP2

Pathways
Antigen processing and presentation (map04612)
Spinocerebellar ataxia (map05017)
Tuberculosis (map05152)

Functional classification
KEGG Orthology (KO) > Brite Hierarchies > Protein families: genetic information processing > Transcription factors
Transcription factors > Eukaryotic type > beta-Scaffold factors with minor groove contacts > Heteromeric CCAAT factors

Genes in model organisms
Homo sapiens (human): NFYA
Mus musculus (house mouse): Nfya
Drosophila melanogaster (fruit fly): Nf-YA
Caenorhabditis elegans (nematode): nfya-2
Saccharomyces cerevisiae (budding yeast): HAP2
Arabidopsis thaliana (thale cress): NF-YA8, NF-YA7, NF-YA5, NF-YA3, NF-YA4, NF-YA2, NF-YA6, NF-YA9, NF-YA10, NF-YA1
Rattus norvegicus (rat): Nfya
Danio rerio (zebrafish): nfyal, nfya
Oryza sativa japonica (Japanese rice): 4331796, 4333094, 4333575, 4333806, 4342440, 4343866, 4344874, 4352778, 4352811, 9270863

Cross-references
COG: COG5224

References
Li XY et al. Evolutionary variation of the CCAAT-binding transcription factor NF-Y. Nucleic Acids Res 20:1087-91 (1992) PMID:1549471
Hahn S and Guarente L. Yeast HAP2 and HAP3: transcriptional activators in a heteromeric complex. Science 240:317-21 (1988) PMID:2832951
